# pectin degradation locus of Flavobacterium johnsoniae (PUL0479)

Experimentally studied polysaccharide utilization locus (dbCAN-PUL).
Substrate: pectin
Direction: degradation
Organism: Flavobacterium johnsoniae
Genome: NC_009441.1 , 3677164-3718458
Loci: Fjoh_3109-Fjoh_3128
Evidence: growth assay
PMID: 19717629
CAZyme families: GH2,GH27,GH28,GH43_19|GH43_34,GH51_2,GH89,GH92,GH95
Paper: Novel features of the polysaccharide-digesting gliding bacterium Flavobacterium johnsoniae as revealed by genome sequence analysis. 19717629, Appl Environ Microbiol. 2009 Nov;75(21):6864-75. doi: 10.1128/AEM.01495-09. Epub 2009 Aug 28.

The 6.10-Mb genome sequence of the aerobic chitin-digesting gliding bacterium Flavobacterium johnsoniae (phylum Bacteroidetes) is presented. F. johnsoniae is a model organism for studies of bacteroidete gliding motility, gene regulation, and biochemistry. The mechanism of F. johnsoniae gliding is novel, and genome analysis confirms that it does not involve well-studied motility organelles, such as flagella or type IV pili. The motility machinery is composed of Gld proteins in the cell envelope that are thought to comprise the "motor" and SprB, which is thought to function as a cell surface adhesin that is propelled by the motor. Analysis of the genome identified genes related to sprB that may encode alternative adhesins used for movement over different surfaces. Comparative genome analysis revealed that some of the gld and spr genes are found in nongliding bacteroidetes and may encode components of a novel protein secretion system. F. johnsoniae digests proteins, and 125 predicted peptidases were identified. F. johnsoniae also digests numerous polysaccharides, and 138 glycoside hydrolases, 9 polysaccharide lyases, and 17 carbohydrate esterases were predicted. The unexpected ability of F. johnsoniae to digest hemicelluloses, such as xylans, mannans, and xyloglucans, was predicted based on the genome analysis and confirmed experimentally. Numerous predicted cell surface proteins related to Bacteroides thetaiotaomicron SusC and SusD, which are likely involved in binding of oligosaccharides and transport across the outer membrane, were also identified. Genes required for synthesis of the novel outer membrane flexirubin pigments were identified by a combination of genome analysis and genetic experiments. Genes predicted to encode components of a multienzyme nonribosomal peptide synthetase were identified, as were novel aspects of gene regulation. The availability of techniques for genetic manipulation allows rapid exploration of the features identified for the polysaccharide-digesting gliding bacteroidete F. johnsoniae.

Genes in order:

FJOH_RS16145, 1-1935 (-): CAZyme, GH43_19 + GH43_34
FJOH_RS16150, 1935-3296 (-): CAZyme, GH27
FJOH_RS16155, 3417-5837 (-): CAZyme, GH2
FJOH_RS16160, 5869-8337 (-): CAZyme, GH95
FJOH_RS16165, 8401-10386 (-): CAZyme, GH51_2
FJOH_RS16170, 10411-11850 (-): CAZyme, GH28
FJOH_RS16175, 12062-13591 (-): CAZyme, GH28
FJOH_RS16180, 13768-15405 (-): transporter, TC 2.A.21.3.2
FJOH_RS16185, 15632-16774 (-): DUF5009 domain-containing protein
FJOH_RS16190, 16878-20009 (-): CAZyme, GH2
FJOH_RS16195, 20194-21081 (-): inositol oxygenase
FJOH_RS16200, 21403-25437 (-): transcription factor, HTH_AraC,DBD-SUPERFAMILY + 0035607
FJOH_RS16205, 25490-27319 (-): metallophosphoesterase
FJOH_RS16210, 27544-28395 (-): DUF4861 family protein
FJOH_RS16215, 28679-29242 (-): hypothetical protein
FJOH_RS16220, 29257-31530 (-): CAZyme, GH92
FJOH_RS16225, 31543-33849 (-): CAZyme, GH92
FJOH_RS16230, 34188-35801 (-): RagB/SusD family nutrient uptake outer membrane protein
FJOH_RS16235, 35821-38832 (-): transporter, TC 1.B.14.6.1
FJOH_RS16240, 39124-41295 (-): CAZyme, GH89